# Direct oral anticoagulant (DOAC)
KEGG drug group DG03320

[Class]
* Blood modifier agent
* DG01950  Antithrombotic agent

[Members]
* Dabigatran
* D09707  Dabigatran (USAN/INN)
* D07144  Dabigatran etexilate (USAN/INN)
* D07082  Dabigatran etexilate mesylate (USAN); Dabigatran etexilate methanesulfonate (JAN)  <JP/US>
* D07086  Rivaroxaban (JAN/USAN/INN)  <JP/US>
* D03213  Apixaban (JAN/USAN/INN)  <JP/US>
* Edoxaban
* D09710  Edoxaban (USAN/INN)
* D09546  Edoxaban tosilate hydrate (JAN)  <JP/US>
* D11568  Edoxaban tosylate (USAN)
